Pathway figure: Schematic presentation of the pathways involved in the inflammatory response during acute pancreatitis
Paper: Immunomodulatory therapies for acute pancreatitis. Jing Li, et al. World J Gastroenterol. 2014 Dec 7;20(45):16935-16947. PMC4258562, F1
Possible Homo sapiens genes, matched automatically to the figure's text: ICAM1, IL16, TLR4, MYD88

Caption: Schematic presentation of the pathways involved in the inflammatory response during acute pancreatitis. Following lipopolysaccharide (LPS) stimulation, the inhibitors of κB (IκB) kinase are activated via the toll-like receptor 4 (TLR4)-myeloid differentiation factor 88 (MyD88)-dependent (blue) or -independent pathway (purple). Thereafter, IκBα is rapidly phosphorylated by IκB kinase and then degraded. This process allows nuclear factor-κB (NF-κB) to translocate into the nucleus and to increase the transcription of several important inflammatory genes, such as the genes encoding tumor necrosis factor-α (TNF-α), interleukin-1 (IL-1), adhesion molecules and chemokines. The up-regulation of these inflammatory mediators, in turn, either leads to further IκB kinase activation or mediates the migration of the inflammatory cells to the site of inflammation, thus amplifying the inflammatory response. Meanwhile, platelet-activating factor (released from active macrophages, endothelial cells or platelets) and endothelins (released from endothelial cells) are involved in the increased vascular permeability and extravasation of inflammatory cells. TNF R: Tumor necrosis factor receptor; IL-1 R: Interleukin-1 receptor; ICAM-1: Intercellularadhesionmolecule-1; PAF: Platelet-activating factor; ET: Endothelin.
